Lipopolysaccharide biosynthesis in Coxiella burnetii (strain RSA 331 / Henzerling II)

Class: Bacterial outer membrane biogenesis

Member: 3-deoxy-manno-octulosonate cytidylyltransferase, gene kdsB (COXBURSA331_A0589), UniProt A9NBW9, EC 2.7.7.38
  3-deoxy-alpha-D-manno-oct-2-ulosonate + CTP = CMP-3-deoxy-beta-D-manno-octulosonate + diphosphate [RHEA:23448]
  Location: Cytoplasm
  Function: Activates KDO (a required 8-carbon sugar) for incorporation into bacterial lipopolysaccharide in Gram-negative bacteria.
  Evidence for the pathway: by sequence model
